Organism: Homo sapiens

Regulation collected from pathway and interaction resources:
1. E2F4 (Transcription factor E2F4) regulates transcription of [this gene product] [HTRIdb; PMID 17531812]
2. FOXP3 (Forkhead box protein P3) regulates transcription of [this gene product] [HTRIdb; PMID 20554955]
3. Binding partners, no direction known: ATP6V1G1 [HuRI, IntAct; PMID 21516116, 25416956, 30021884, 32296183]; ATP6V1G2 [HuRI, IntAct; PMID 32296183]

Intercellular roles and location: intracellular, receptor

Target: ATP6V1E2
Identifier: Q96A05
Protein name: V-type proton ATPase subunit E 2